Pathway figure: Balancing Intrinsic and Extrinsic Factors in CD8+ T Cell Therapy
Paper: Balancing Intrinsic and Extrinsic Factors in CD8+ T Cell Therapy. Dongwook Lee, et al. Immune Netw. 2026 Feb;26(1). PMC12962830, F1
Possible Homo sapiens genes, matched automatically to the figure's text: KLRG1, EOMES, TOX, CD69, CX3CR1, CD101
Possible Mus musculus genes, matched automatically to the figure's text: Klrg1, Tcm, Eomes, Tox, Cd69, Cx3cr1, Cd101

Caption: TCM, central memory T cell; TEM, effector memory T cell
